Possible Homo sapiens genes, matched automatically to the figure's text: C5, C6, TLR2, TLR1, SMURF1, MYD88, MAL, RHOA

Caption: P. gingivalis co-activates TLR2 and C5aR in neutrophils and the resulting crosstalk leads to E3 ubiquitin ligase Smurf1-dependent ubiquitination and proteasomal degradation of MyD88, thereby inhibiting a host-protective antimicrobial response. Moreover, the C5aR-TLR2 crosstalk activates PI3K, which prevents phagocytosis through inhibition of RhoA activation and actin polymerization, while stimulating an inflammatory response. In contrast to MyD88, Mal is a component of the subversive pathway acting upstream of PI3K. The integrated mechanism provides ‘bystander’ protection to otherwise susceptible bacterial species and promotes polymicrobial dysbiotic inflammation in vivo. From with permission.
Paper: The inflammophilic character of the periodontitis-associated microbiota. George Hajishengallis. Mol Oral Microbiol. ;29(6):248-257. PMC4232466, Figure 2
Pathway figure: Inflammophilic character of the periodontitis-associated microbiota
